MerR family transcriptional regulator, repressor of the yfmOP operon
KEGG ortholog K21902
Symbol: yfmP

## Functional classification
KEGG Orthology (KO) > Brite Hierarchies > Protein families: genetic information processing > Transcription factors
Transcription factors > Prokaryotic type > Helix-turn-helix > MerR family

## Genes in model organisms
Bacillus subtilis subsp. subtilis 168: yfmP

## Cross-references
COG: COG0789

## References
Gaballa A et al. Two MerR homologues that affect copper induction of the Bacillus subtilis copZA operon. Microbiology 149:3413-21 (2003) doi:10.1099/mic.0.26225-0
